Candidate Homo sapiens genes, from OCR of the figure and alias matching: APOA1, PLTP, LPL, CPT2, UCP1, ILK, UBC, AQP7
Candidate Mus musculus genes, from OCR of the figure and alias matching: Apo, Pltp, Tal, Fabp3, Lpl, Cpt2, Ucp1, Ilk, Ubc, Aqp7

Caption: Up‐regulated differentially expressed genes participated in PPAR signalling pathway. Red: up‐regulated differentially expressed genes; green: ppar signalling pathway genes
Paper: Combining bioinformatics techniques to explore the molecular mechanisms involved in pancreatic cancer metastasis and prognosis. Jia‐Sheng Xu, et al. J Cell Mol Med. 2020 Dec;24(24):14128-14138. PMC7754005, F2
Pathway figure: Up‐regulated differentially expressed genes participated in PPAR signalling pathway. Red: up‐regulated differentially expressed genes; green: ppar signalling pathway genes
